Organism: Homo sapiens
EC: 3.5.1.92
Specific function: Amidohydrolase that hydrolyzes specifically one of the carboamide linkages in D-pantetheine thus recycling pantothenic acid (vitamin B5) and releasing cysteamine. Involved in the thymus homing of bone marrow cells. May regulate beta-2 integrin-mediated cell adhesion, migration and motility of neutrophil.

Reactions:
reaction R02973 (experimental data)

Associated metabolites:
Pantetheine; Water; Pantothenic acid; Cysteamine

Pathways:
Pantothenate and CoA biosynthesis (map00770)

Gene Ontology:
Biological process: cellular component movement; nitrogen compound metabolic process; pantothenate metabolic process
Cellular component: anchored to membrane; plasma membrane
Molecular function: pantetheine hydrolase activity; hydrolase activity, acting on carbon-nitrogen (but not peptide) bonds, in linear amides

Protein: Vascular non-inflammatory molecule 2 (gene VNN2, UniProt O95498, HMDBP12002, locus 6q23-q24); also called Vanin-2, Glycosylphosphatidyl inositol-anchored protein GPI-80, Protein FOAP-4